Organism: Escherichia coli O9:H4 (strain HS)

Sub-pathway: D-xylulose 5-phosphate from L-arabinose (bacterial route)
Step 1 of 3: L-arabinose isomerase, gene araA (EcHS_A0066), UniProt A7ZW12, EC 5.3.1.4
  beta-L-arabinopyranose = L-ribulose [RHEA:14821]
  Cofactors: Mn(2+)
  Evidence for the pathway: by sequence model
Step 2 of 3: Ribulokinase, gene araB (EcHS_A0067), UniProt A7ZW13, EC 2.7.1.16
  D-ribulose + ATP = D-ribulose 5-phosphate + ADP + H(+) [RHEA:17601]
  L-ribulose + ATP = L-ribulose 5-phosphate + ADP + H(+) [RHEA:22072]
  Evidence for the pathway: by sequence model

Pathway: L-arabinose degradation via L-ribulose (carbohydrate degradation) in Escherichia coli O9:H4 (strain HS).
